# ATG12-ATG5-ATG16 complex
Organism: Saccharomyces cerevisiae S288C
Complex Portal accession: CPX-1849
Also called: APG12-APG5-APG16 complex; ATG12 conjugation system; ATG16L1 complex
Assembly: Dodecamer

Essential for autophagy during nutrient deprivation, a catabolic process that sequesters undesired cellular material into autophagosomes for delivery to lysosomes for degradation. Functions as an E3-like enzyme in the ATG8 conjugation system. The ATG12-ATG5-ATG16 complex targets the autophagic membrane via the ATG5-ATG16 complex moiety and then recruits an ATG3:ATG8 thioester intermediate via the interaction between ATG3 and ATG12. The ATG12-ATG5 (CPX-1848) conjugate facilitates the transfer reaction of ATG8 from ATG3 to phosphatidylethanolamine (PE) through a reorganization of the catalytic centre of the E2-like enzyme ATG3. The C-terminal glycine of ATG8 is then conjugated to the amine moiety of PE. The role of ATG16, which has no E3-like activity appears to be to target the ATG12-ATG5 conjugate to the autophagic membranes. ATG8-PE/ATG12-ATG5 complexes form homogeneous oligomers, comprising two to four subunits. ATG16 may then act to reorganize ATG8-PE/ATG12-ATG5 oligomers to form a continuous, flat protein layer with meshwork-like architecture on membranes.

Properties: ATG12 is constitutively conjugated to ATG5, via a glycyl-lysine isopeptide. Formation of the complex is mediated by ATG16 homo-oligomerization. MW ~ 350kDa

Gene Ontology: pre-autophagosomal structure membrane (GO:0034045); autophagosome assembly (GO:0000045); Atg12-Atg5-Atg16 complex (GO:0034274); macroautophagy (GO:0016236)

Components:
1. ATG12 (Ubiquitin-like protein ATG12, UniProt P38316), 4 copies
2. ATG16 (Autophagy protein 16, UniProt Q03818), 4 copies
3. ATG5 (Autophagy protein 5, UniProt Q12380), 4 copies

PDB structures: 2dym, 3w1s, 2dyo
Evidence: physical interaction evidence used in manual assertion (ECO:0000353); intact:EBI-2639790
References: PMID 20056399